RHEA:22940: arginine kinase

Enzyme classification: EC 2.7.3.3, arginine kinase
Equation: L-arginine + ATP = N(omega)-phospho-L-arginine + ADP + H(+)
Left side:
- L-arginine [L-argininium(1+)]: CHEBI:32682; formula C6H15N4O2, charge 1; SMILES NC(=[NH2+])NCCC[C@H]([NH3+])C(=O)[O-]
- ATP [ATP(4−)]: CHEBI:30616; formula C10H12N5O13P3, charge -4; SMILES Nc1ncnc2c1ncn2[C@@H]1O[C@H](COP(=O)([O-])OP(=O)([O-])OP(=O)([O-])[O-])[C@@H](O)[C@H]1O
Right side:
- N(omega)-phospho-L-arginine [Nω-phosphonato-L-arginine]: CHEBI:58477; formula C6H14N4O5P, charge -1; SMILES [NH2+]=C(NCCC[C@H]([NH3+])C(=O)[O-])NP(=O)([O-])[O-]
- ADP [ADP(3−)]: CHEBI:456216; formula C10H12N5O10P2, charge -3; SMILES Nc1ncnc2c1ncn2[C@@H]1O[C@H](COP(=O)([O-])OP(=O)([O-])[O-])[C@@H](O)[C@H]1O
- H(+) [hydron]: CHEBI:15378; formula H, charge 1; SMILES [H+]
Reaction SMILES (left to right): NC(=[NH2+])NCCC[C@H]([NH3+])C(=O)[O-].NC1=NC=NC2=C1N=CN2[C@@H]1O[C@H](COP(=O)([O-])OP(=O)([O-])OP(=O)([O-])[O-])[C@@H](O)[C@H]1O>>[NH2+]=C(NCCC[C@H]([NH3+])C(=O)[O-])NP(=O)([O-])[O-].NC1=NC=NC2=C1N=CN2[C@@H]1O[C@H](COP(=O)([O-])OP(=O)([O-])[O-])[C@@H](O)[C@H]1O.[H+]
Status: approved, chemically balanced.
Gene Ontology function: GO:0004054 arginine kinase activity
Cross-references: M-CSA M0086; MetaCyc ARGININE-KINASE-RXN; KEGG R00554

Enzymes curated in Swiss-Prot (31 proteins, 29 organisms):
- Limulus polyphemus (Atlantic horseshoe crab): Arginine kinase (P51541; physiological direction left-to-right; experimental; PMID:15236576)
- Metapenaeus ensis (Greasyback shrimp) (Penaeus ensis): Arginine kinase Met e 2 (B1PVZ9; physiological direction left-to-right and right-to-left; experimental; PMID:12496430, PMID:19341812, PMID:21507330, PMID:21645540)
- Penaeus monodon (Giant tiger prawn): AK, Arginine kinase (C7E3T4; experimental; PMID:12496430)
- Penaeus vannamei (Whiteleg shrimp) (Litopenaeus vannamei): Arginine kinase Lit v 2 (B0FRF9; physiological direction left-to-right and right-to-left; experimental; PMID:19239924); Arginine kinase Lit v 2.0101 (Q004B5; physiological direction left-to-right and right-to-left; experimental; PMID:17496423, PMID:22750864, PMID:23873077, PMID:27072556)
- Polybetes pythagoricus (South American huntsman spider) (Ocypete pythagorica): Arginine kinase (A0A286R7K5; experimental; PMID:28924503)
- Scylla serrata (Mud crab): Arginine kinase Scy s 2 (C9EIP1; experimental; PMID:21432856)
- Amphioctopus fangsiao (Ocellated octopus) (Octopus ocellatus): Arginine kinase Oct f 2 (G1ESZ9; by similarity)
- Anthopleura japonica (Sea anemone): Arginine kinase (O15992)
- Apis mellifera (Honeybee): ARGK, Arginine kinase (O61367)
- Apostichopus japonicus (Japanese spiky sea cucumber) (Stichopus japonicus): AK, Arginine kinase (Q9XY07)
- Artemia franciscana (Brine shrimp) (Artemia sanfranciscana): ARGK, Arginine kinase (Q95V58)
- Caenorhabditis elegans: F46H5.3, Probable arginine kinase F46H5.3 (Q10454); ZC434.8, Probable arginine kinase ZC434.8 (Q27535)
- Callinectes bellicosus (Warrior swimming crab): Arginine kinase Cal b 2.0101 (A0A976YI25; by similarity)
- Callinectes sapidus (Blue crab): Arginine kinase (Q9NH49)
- Carcinus maenas (Common shore crab) (Green crab): Arginine kinase (Q9U9J4)
- Chionoecetes opilio (Atlantic snow crab) (Cancer opilio): Arginine kinase (P86699; by similarity)
- Drosophila melanogaster (Fruit fly): Argk1, Arginine kinase 1 (P48610)
- Eriocheir sinensis (Chinese mitten crab): Arginine kinase (Q9NH48)
- Haliotis madaka (Giant abalone) (Nordotis madaka): Arginine kinase (P51544)
- Homarus gammarus (European lobster) (Homarus vulgaris): Arginine kinase (P14208)
- Liolophura japonica (Chiton) (Acanthopleura japonica): Arginine kinase (O15990)
- Pachygrapsus marmoratus (Marbled rock crab) (Cancer marmoratus): Arginine kinase (Q9GYX1)
- Penaeus japonicus (Kuruma prawn) (Marsupenaeus japonicus): Arginine kinase (P51545)
- Plodia interpunctella (Indianmeal moth): ARGK, Arginine kinase (Q95PM9)
- Procambarus clarkii (Red swamp crayfish) (Cambarus clarkii): Arginine kinase Pro c 2.0101 (H6VGI2; by similarity)
- Schistocerca americana (American grasshopper): ARGK, Arginine kinase (P91798)
- Scylla paramamosain (Mud crab): Arginine kinase Scy p 2.0101 (H6VGI3; by similarity)
- Trypanosoma cruzi: Arginine kinase (O96507)
- Turbo cornutus (Horned turban) (Battilus cornutus): Arginine kinase (O15989)

Literature: PMID:12454458, PMID:12496430, PMID:9671698
